Organism: Homo sapiens

Steps (the source gives no order):

1. I(1,3,4,5,6)P5 transports from the ER lumen to the nucleus
I(1,3,4,5,6)P5 [endoplasmic reticulum lumen] -> I(1,3,4,5,6)P5 [nucleoplasm]
Inositol 1,3,4,5,6-pentakisphosphate (I(1,3,4,5,6)P5) translocates from the endoplasmic reticulum (ER) lumen to the nucleus (Verbsky et al. 2002, Brehm et al. 2007, Choi et al. 2007).
Where:
  I(1,3,4,5,6)P5 = myo-inositol 1,3,4,5,6-pentakisphosphate(10-)
Evidence (PubMed): 12084730, 17702752, 17705785
Follows, from another pathway: I(1,3,4,5,6)P5 transports from the cytosol to the ER lumen; IP6 is dephosphorylated to I(1,2,4,5,6)P5 by MINPP1 in the ER lumen
Leads on, in another pathway, to: I(1,3,4,5,6)P5 is phosphorylated to 5-PP-IP4 by IP6K1/2 in the nucleus; I(1,3,4,5,6)P5 is phosphorylated to IP6 by IPPK (IP5-2K) in the nucleus; I(1,3,4,5,6)P5 transports from the nucleus to the cytosol

2. I(1,4,5,6)P4 transports from the ER lumen to the nucleus
I(1,4,5,6)P4 [endoplasmic reticulum lumen] -> I(1,4,5,6)P4 [nucleoplasm]
Inositol 1,4,5,6-tetrakisphosphate (I(1,4,5,6)P4) translocates from the endoplasmic reticulum (ER) lumen to the nucleus (Caffrey et al. 1999, Chi et al. 1999, Nalaskowski et al. 2002).
Where:
  I(1,4,5,6)P4 = 1D-myo-inositol 1,4,5,6-tetrakisphosphate(8-)
Evidence (PubMed): 10087200, 9923613, 12027805
Follows, from another pathway: I(1,3,4,5,6)P5 is dephosphorylated to I(1,4,5,6)P4 by MINPP1 in the ER lumen
Leads on, in another pathway, to: I(1,4,5,6)P4 is phosphorylated to I(1,3,4,5,6)P5 by IPMK in the nucleus

These steps make up the pathway: IPs transport between ER lumen and nucleus
Reactome R-HSA-1855156; GO: myo-inositol phosphate transport (GO:0033271)

Part of: Inositol phosphate metabolism

Inositol phosphates IP4 and IP5 are exported from the endoplasmic reticulum (ER) lumen to the nucleus (Caffrey et al. 1999, Chi et al. 1999, Nalaskowski et al. 2002, Verbsky et al. 2002, Brehm et al. 2007, Choi et al. 2007). The molecular details of these transport processes remain uncertain.
Evidence (PubMed): 10087200, 12084730, 17702752, 9923613, 12027805, 17705785